BioModels MODEL0403928902: Nutsch2005_phototaxis_noncyc_repellent_light (part 4 of 6)

Publication: PMID 17708428

A quantitative model of the switch cycle of an archaeal flagellar motor and its sensory control, Nutsch et al, Biophys. J. 2005 ( 16192281 ) and del Rosario et al, IET Syst. Biol. 2007 ( 17708428 ). This is the non-cyclic model for spontaneous simulations used in creating Figure 5C of del Rosario 2007. The value plotted in the figure is ks*A_43(t)/max(ks*A_43(t)), where ks is a model parameter. In the figure, the asymmetric model with 10% and 50% increase in parameter R_cw are compared with data for spontaneous, repellent and attractant stimuli.
There are 5 SBML models provided:
spontaneous simulations (all light parameters Iuv, Ibl and Ior are zero)
repellent dark (sensor via SRII but with Ibl = 0)
repellent light (sensor via SRII)
attractant dark (sensor via SRI but with Iuv=Ior=0)
attractant light (sensor via SRI)
The 5 SBML files are "symmetric" models since the parameters in the clockwise and counter-clockwise directions are equal. For the asymmetric simulations in Figure 5c, parameter R_cw must be increased 10% and 50%.
We provide the following Matlab code to plot figure 5c using the Systems Biology Toolbox:
---- begining of Matlab code
myodeoptions = odeset('AbsTol', 1e-10, 'RelTol', 1e-8);
dark1 = linspace(0, 2, 1000);
lighton = linspace(2, 2+0.02, 100);
dark2 = linspace(2+0.02, 60, 1000);
%for spontaneous, no need to separate since all dark
tspan = [dark1,lighton(2:end),dark2(2:end)];
sbmodspont = SBmodel('Nutsch2005_phototaxis_noncyc_spont.xml');
sbmodrepdark = SBmodel('Nutsch2005_phototaxis_noncyc_rep_dark.xml');
sbmodreplight = SBmodel('Nutsch2005_phototaxis_noncyc_rep_light.xml');
sbmodattdark = SBmodel('Nutsch2005_phototaxis_noncyc_att_dark.xml');
sbmodattlight = SBmodel('Nutsch2005_phototaxis_noncyc_att_light.xml');
R_cw_nominal = SBparameters(sbmodspont, 'R_cw');
R_cw_10inc = R_cw_nominal + 0.1*R_cw_nominal;
R_cw_50inc = R_cw_nominal + 0.5*R_cw_nominal;
sbmodspont10 = SBparameters(sbmodspont, 'R_cw', R_cw_10inc);
sbmodspont50 = SBparameters(sbmodspont, 'R_cw', R_cw_50inc);
clear sbmodspont
sbmodrepdark10 = SBparameters(sbmodrepdark, 'R_cw', R_cw_10inc);
sbmodreplight10 = SBparameters(sbmodreplight, 'R_cw', R_cw_10inc);
sbmodrepdark50 = SBparameters(sbmodrepdark, 'R_cw', R_cw_50inc);
sbmodreplight50 = SBparameters(sbmodreplight, 'R_cw', R_cw_50inc);
clear sbmodrepdark sbmodreplight
sbmodattdark10 = SBparameters(sbmodattdark, 'R_cw', R_cw_10inc);
sbmodattlight10 = SBparameters(sbmodattlight, 'R_cw', R_cw_10inc);
sbmodattdark50 = SBparameters(sbmodattdark, 'R_cw', R_cw_50inc);
sbmodattlight50 = SBparameters(sbmodattlight, 'R_cw', R_cw_50inc);
clear sbmodattdark sbmodattlight
%Asymmetric Spontaneous Simulations, 10% increase in parameter R_cw
sboutput_spont_Rcw10 = SBsimulate(sbmodspont10, 'ode15s', tspan, [], myodeoptions);
%Asymmetric Spontaneous Simulations, 50% increase in parameter R_cw
sboutput_spont_Rcw50 = SBsimulate(sbmodspont50, 'ode15s', tspan, [], myodeoptions);
%Asymmetric Repellent Simulations, 10% increase in parameter R_cw
sboutput_rep_dark1_Rcw10 = SBsimulate(sbmodrepdark10, 'ode15s', dark1, [], myodeoptions);
initcondafterdark1 = sboutput_rep_dark1_Rcw10.statevalues(end,:);
sboutput_rep_light_Rcw10 = SBsimulate(sbmodreplight10, 'ode15s', lighton, initcondafterdark1, myodeoptions);
initcondafterlight = sboutput_rep_light_Rcw10.statevalues(end,:);
sboutput_rep_dark2_Rcw10 = SBsimulate(sbmodrepdark10, 'ode15s', dark2, initcondafterlight, myodeoptions);
%Asymmetric Repellent Simulations, 50% increase in parmaeter R_cw
sboutput_rep_dark1_Rcw50 = SBsimulate(sbmodrepdark50, 'ode15s', dark1, [], myodeoptions);
initcondafterdark1 = sboutput_rep_dark1_Rcw50.statevalues(end,:);
sboutput_rep_light_Rcw50 = SBsimulate(sbmodreplight50, 'ode15s', lighton, initcondafterdark1, myodeoptions);
initcondafterlight = sboutput_rep_light_Rcw50.statevalues(end,:);
sboutput_rep_dark2_Rcw50 = SBsimulate(sbmodrepdark50, 'ode15s', dark2, initcondafterlight, myodeoptions);
%Asymmetric Attractant Simulations, 10% increase in parameter R_cw
sboutput_att_dark1_Rcw10 = SBsimulate(sbmodattdark10, 'ode15s', dark1, [], myodeoptions);
initcondafterdark1 = sboutput_att_dark1_Rcw10.statevalues(end,:);
sboutput_att_light_Rcw10 = SBsimulate(sbmodattlight10, 'ode15s', lighton, initcondafterdark1, myodeoptions);
initcondafterlight = sboutput_att_light_Rcw10.statevalues(end,:);
sboutput_att_dark2_Rcw10 = SBsimulate(sbmodattdark10, 'ode15s', dark2, initcondafterlight, myodeoptions);
%Asymmetric Attractant Simulations, 50% increase in parameter R_cw
sboutput_att_dark1_Rcw50 = SBsimulate(sbmodattdark50, 'ode15s', dark1, [], myodeoptions);
initcondafterdark1 = sboutput_att_dark1_Rcw50.statevalues(end,:);
sboutput_att_light_Rcw50 = SBsimulate(sbmodattlight50, 'ode15s', lighton, initcondafterdark1, myodeoptions);
initcondafterlight = sboutput_att_light_Rcw50.statevalues(end,:);
sboutput_att_dark2_Rcw50 = SBsimulate(sbmodattdark50, 'ode15s', dark2, initcondafterlight, myodeoptions);
A44cwindex = stateindexSB(sbmodspont10, 'A_cw43');
A44ccwindex = stateindexSB(sbmodspont10, 'A_ccw43');
ks_cw = SBparameters(sbmodspont10, 'ks_cw');
ks_cc = SBparameters(sbmodspont10, 'ks_cc');
yfig5cspontRcw10 = (sboutput_spont_Rcw10.statevalues(:, A44cwindex)*ks_cw + sboutput_spont_Rcw10.statevalues(:, A44ccwindex)*ks_cc) / ...
max(sboutput_spont_Rcw10.statevalues(:, A44cwindex)*ks_cw + sboutput_spont_Rcw10.statevalues(:, A44ccwindex)*ks_cc);
yfig5cspontRcw50 = (sboutput_spont_Rcw50.statevalues(:, A44cwindex)*ks_cw + sboutput_spont_Rcw50.statevalues(:, A44ccwindex)*ks_cc) / ...
max(sboutput_spont_Rcw50.statevalues(:, A44cwindex)*ks_cw + sboutput_spont_Rcw50.statevalues(:, A44ccwindex)*ks_cc);
A44cwindex = stateindexSB(sbmodrepdark10, 'A_cw43');
A44ccwindex = stateindexSB(sbmodrepdark10, 'A_ccw43');
ks_cw = SBparameters(sbmodrepdark10, 'ks_cw');
ks_cc = SBparameters(sbmodrepdark10, 'ks_cc');
tfig5crepRcw10 = [sboutput_rep_dark1_Rcw10.time(:)', sboutput_rep_light_Rcw10.time(:)', sboutput_rep_dark2_Rcw10.time(:)'];
A44cwrepRcw10 = [sboutput_rep_dark1_Rcw10.statevalues(:, A44cwindex);
sboutput_rep_light_Rcw10.statevalues(:, A44cwindex);
sboutput_rep_dark2_Rcw10.statevalues(:, A44cwindex)];
A44ccwrepRcw10 = [sboutput_rep_dark1_Rcw10.statevalues(:, A44ccwindex);
sboutput_rep_light_Rcw10.statevalues(:, A44ccwindex);
sboutput_rep_dark2_Rcw10.statevalues(:, A44ccwindex)];
yfig5crepRcw10 = (A44cwrepRcw10*ks_cw + A44ccwrepRcw10*ks_cc) / ...
max(A44cwrepRcw10*ks_cw + A44ccwrepRcw10*ks_cc);
tfig5crepRcw50 = [sboutput_rep_dark1_Rcw50.time(:)', sboutput_rep_light_Rcw50.time(:)', sboutput_rep_dark2_Rcw50.time(:)'];
A44cwrepRcw50 = [sboutput_rep_dark1_Rcw50.statevalues(:, A44cwindex);
sboutput_rep_light_Rcw50.statevalues(:, A44cwindex);
sboutput_rep_dark2_Rcw50.statevalues(:, A44cwindex)];
A44ccwrepRcw50 = [sboutput_rep_dark1_Rcw50.statevalues(:, A44ccwindex);
sboutput_rep_light_Rcw50.statevalues(:, A44ccwindex);
sboutput_rep_dark2_Rcw50.statevalues(:, A44ccwindex)];
yfig5crepRcw50 = (A44cwrepRcw50*ks_cw + A44ccwrepRcw50*ks_cc) / ...
max(A44cwrepRcw50*ks_cw + A44ccwrepRcw50*ks_cc);
A44cwindex = stateindexSB(sbmodattdark10, 'A_cw43');
A44ccwindex = stateindexSB(sbmodattdark10, 'A_ccw43');
ks_cw = SBparameters(sbmodattdark10, 'ks_cw');
ks_cc = SBparameters(sbmodattdark10, 'ks_cc');
tfig5cattRcw10 = [sboutput_att_dark1_Rcw10.time(:)', sboutput_att_light_Rcw10.time(:)', sboutput_att_dark2_Rcw10.time(:)'];
A44cwattRcw10 = [sboutput_att_dark1_Rcw10.statevalues(:, A44cwindex);
sboutput_att_light_Rcw10.statevalues(:, A44cwindex);
sboutput_att_dark2_Rcw10.statevalues(:, A44cwindex)];
A44ccwattRcw10 = [sboutput_att_dark1_Rcw10.statevalues(:, A44ccwindex);
sboutput_att_light_Rcw10.statevalues(:, A44ccwindex);
sboutput_att_dark2_Rcw10.statevalues(:, A44ccwindex)];
yfig5cattRcw10 = (A44cwattRcw10*ks_cw + A44ccwattRcw10*ks_cc) / ...
max(A44cwattRcw10*ks_cw + A44ccwattRcw10*ks_cc);
tfig5cattRcw50 = [sboutput_att_dark1_Rcw50.time(:)', sboutput_att_light_Rcw50.time(:)', sboutput_att_dark2_Rcw50.time(:)'];
A44cwattRcw50 = [sboutput_att_dark1_Rcw50.statevalues(:, A44cwindex);
sboutput_att_light_Rcw50.statevalues(:, A44cwindex);
sboutput_att_dark2_Rcw50.statevalues(:, A44cwindex)];
A44ccwattRcw50 = [sboutput_att_dark1_Rcw50.statevalues(:, A44ccwindex);
sboutput_att_light_Rcw50.statevalues(:, A44ccwindex);
sboutput_att_dark2_Rcw50.statevalues(:, A44ccwindex)];
yfig5cattRcw50 = (A44cwattRcw50*ks_cw + A44ccwattRcw50*ks_cc) / ...
max(A44cwattRcw50*ks_cw + A44ccwattRcw50*ks_cc);
figure
plot(tfig5crepRcw10, yfig5crepRcw10, 'y', 'linewidth', 2)
hold on
plot(tfig5crepRcw50, yfig5crepRcw50, 'k')
legend('R_{cw} increased 10%', 'R_{cw} increased 50%')
plot(sboutput_spont_Rcw10.time, yfig5cspontRcw10, 'y', 'linewidth', 2)
plot(sboutput_spont_Rcw50.time, yfig5cspontRcw50, 'k')
plot(tfig5cattRcw10, yfig5cattRcw10, 'y', 'linewidth', 2)
plot(tfig5cattRcw50, yfig5cattRcw50, 'k')
grid on
myaxis = axis; axis([0 60 0 1.2])
text(1, 1.1, 'repellent'); text(10, 1.1, 'spontaneous'); text(25, 1.1, 'attractant')
xlabel('time, s'); y

394. C_ccw20diss: C_ccw20 => C_ccw19
   rate = C_ccw20 * 20 * kdissC_cc
   with kdissC_cc = 0.03338
395. C_cw21diss: C_cw21 => C_cw20
   rate = C_cw21 * 21 * kdissC_cw
   with kdissC_cw = 0.03338
396. C_ccw21diss: C_ccw21 => C_ccw20
   rate = C_ccw21 * 21 * kdissC_cc
   with kdissC_cc = 0.03338
397. C_cw22diss: C_cw22 => C_cw21
   rate = C_cw22 * 22 * kdissC_cw
   with kdissC_cw = 0.03338
398. C_ccw22diss: C_ccw22 => C_ccw21
   rate = C_ccw22 * 22 * kdissC_cc
   with kdissC_cc = 0.03338
399. C_cw23diss: C_cw23 => C_cw22
   rate = C_cw23 * 23 * kdissC_cw
   with kdissC_cw = 0.03338
400. C_ccw23diss: C_ccw23 => C_ccw22
   rate = C_ccw23 * 23 * kdissC_cc
   with kdissC_cc = 0.03338
401. C_cw24diss: C_cw24 => C_cw23
   rate = C_cw24 * 24 * kdissC_cw
   with kdissC_cw = 0.03338
402. C_ccw24diss: C_ccw24 => C_ccw23
   rate = C_ccw24 * 24 * kdissC_cc
   with kdissC_cc = 0.03338
403. C_cw25diss: C_cw25 => C_cw24
   rate = C_cw25 * 25 * kdissC_cw
   with kdissC_cw = 0.03338
404. C_ccw25diss: C_ccw25 => C_ccw24
   rate = C_ccw25 * 25 * kdissC_cc
   with kdissC_cc = 0.03338
405. C_cw26diss: C_cw26 => C_cw25
   rate = C_cw26 * 26 * kdissC_cw
   with kdissC_cw = 0.03338
406. C_ccw26diss: C_ccw26 => C_ccw25
   rate = C_ccw26 * 26 * kdissC_cc
   with kdissC_cc = 0.03338
407. C_cw27diss: C_cw27 => C_cw26
   rate = C_cw27 * 27 * kdissC_cw
   with kdissC_cw = 0.03338
408. C_ccw27diss: C_ccw27 => C_ccw26
   rate = C_ccw27 * 27 * kdissC_cc
   with kdissC_cc = 0.03338
409. C_cw28diss: C_cw28 => C_cw27
   rate = C_cw28 * 28 * kdissC_cw
   with kdissC_cw = 0.03338
410. C_ccw28diss: C_ccw28 => C_ccw27
   rate = C_ccw28 * 28 * kdissC_cc
   with kdissC_cc = 0.03338
411. C_cw29diss: C_cw29 => C_cw28
   rate = C_cw29 * 29 * kdissC_cw
   with kdissC_cw = 0.03338
412. C_ccw29diss: C_ccw29 => C_ccw28
   rate = C_ccw29 * 29 * kdissC_cc
   with kdissC_cc = 0.03338
413. C_cw30diss: C_cw30 => C_cw29
   rate = C_cw30 * 30 * kdissC_cw
   with kdissC_cw = 0.03338
414. C_ccw30diss: C_ccw30 => C_ccw29
   rate = C_ccw30 * 30 * kdissC_cc
   with kdissC_cc = 0.03338
415. C_cw31diss: C_cw31 => C_cw30
   rate = C_cw31 * 31 * kdissC_cw
   with kdissC_cw = 0.03338
416. C_ccw31diss: C_ccw31 => C_ccw30
   rate = C_ccw31 * 31 * kdissC_cc
   with kdissC_cc = 0.03338
417. C_cw32diss: C_cw32 => C_cw31
   rate = C_cw32 * 32 * kdissC_cw
   with kdissC_cw = 0.03338
418. C_ccw32diss: C_ccw32 => C_ccw31
   rate = C_ccw32 * 32 * kdissC_cc
   with kdissC_cc = 0.03338
419. C_cw33diss: C_cw33 => C_cw32
   rate = C_cw33 * 33 * kdissC_cw
   with kdissC_cw = 0.03338
420. C_ccw33diss: C_ccw33 => C_ccw32
   rate = C_ccw33 * 33 * kdissC_cc
   with kdissC_cc = 0.03338
421. C_cw34diss: C_cw34 => C_cw33
   rate = C_cw34 * 34 * kdissC_cw
   with kdissC_cw = 0.03338
422. C_ccw34diss: C_ccw34 => C_ccw33
   rate = C_ccw34 * 34 * kdissC_cc
   with kdissC_cc = 0.03338
423. C_cw35diss: C_cw35 => C_cw34
   rate = C_cw35 * 35 * kdissC_cw
   with kdissC_cw = 0.03338
424. C_ccw35diss: C_ccw35 => C_ccw34
   rate = C_ccw35 * 35 * kdissC_cc
   with kdissC_cc = 0.03338
425. C_cw36diss: C_cw36 => C_cw35
   rate = C_cw36 * 36 * kdissC_cw
   with kdissC_cw = 0.03338
426. C_ccw36diss: C_ccw36 => C_ccw35
   rate = C_ccw36 * 36 * kdissC_cc
   with kdissC_cc = 0.03338
427. C_cw37diss: C_cw37 => C_cw36
   rate = C_cw37 * 37 * kdissC_cw
   with kdissC_cw = 0.03338
428. C_ccw37diss: C_ccw37 => C_ccw36
   rate = C_ccw37 * 37 * kdissC_cc
   with kdissC_cc = 0.03338
429. C_cw38diss: C_cw38 => C_cw37
   rate = C_cw38 * 38 * kdissC_cw
   with kdissC_cw = 0.03338
430. C_ccw38diss: C_ccw38 => C_ccw37
   rate = C_ccw38 * 38 * kdissC_cc
   with kdissC_cc = 0.03338
431. C_cw39diss: C_cw39 => C_cw38
   rate = C_cw39 * 39 * kdissC_cw
   with kdissC_cw = 0.03338
432. C_ccw39diss: C_ccw39 => C_ccw38
   rate = C_ccw39 * 39 * kdissC_cc
   with kdissC_cc = 0.03338
433. C_cw40diss: C_cw40 => C_cw39
   rate = C_cw40 * 40 * kdissC_cw
   with kdissC_cw = 0.03338
434. C_ccw40diss: C_ccw40 => C_ccw39
   rate = C_ccw40 * 40 * kdissC_cc
   with kdissC_cc = 0.03338
435. C_cw41diss: C_cw41 => C_cw40
   rate = C_cw41 * 41 * kdissC_cw
   with kdissC_cw = 0.03338
436. C_ccw41diss: C_ccw41 => C_ccw40
   rate = C_ccw41 * 41 * kdissC_cc
   with kdissC_cc = 0.03338
437. C_cw42diss: C_cw42 => C_cw41
   rate = C_cw42 * 42 * kdissC_cw
   with kdissC_cw = 0.03338
438. C_ccw42diss: C_ccw42 => C_ccw41
   rate = C_ccw42 * 42 * kdissC_cc
   with kdissC_cc = 0.03338
439. C_cw43diss: C_cw43 => C_cw42
   rate = C_cw43 * 43 * kdissC_cw
   with kdissC_cw = 0.03338
440. C_ccw43diss: C_ccw43 => C_ccw42
   rate = C_ccw43 * 43 * kdissC_cc
   with kdissC_cc = 0.03338
441. C_cw44diss: C_cw44 => C_cw43
   rate = C_cw44 * 44 * kdissC_cw
   with kdissC_cw = 0.03338
442. C_ccw44diss: C_ccw44 => C_ccw43
   rate = C_ccw44 * 44 * kdissC_cc
   with kdissC_cc = 0.03338
443. C_cw0toA0_cw: C_cw0 => A_cw0
   rate = C_cw0 * k20_cw * exp(0 * C_cw)
   with k20_cw = 2.07e-09, C_cw = 0.6
444. C_ccw0toA0_ccw: C_ccw0 => A_ccw0
   rate = C_ccw0 * k20_cc * exp(0 * C_cc)
   with k20_cc = 2.07e-09, C_cc = 0.6
445. C_cw1toA0_cw: C_cw1 => A_cw0
   rate = C_cw1 * k20_cw * exp(1 * C_cw)
   with k20_cw = 2.07e-09, C_cw = 0.6
446. C_ccw1toA0_ccw: C_ccw1 => A_ccw0
   rate = C_ccw1 * k20_cc * exp(1 * C_cc)
   with k20_cc = 2.07e-09, C_cc = 0.6
447. C_cw2toA0_cw: C_cw2 => A_cw0
   rate = C_cw2 * k20_cw * exp(2 * C_cw)
   with k20_cw = 2.07e-09, C_cw = 0.6
448. C_ccw2toA0_ccw: C_ccw2 => A_ccw0
   rate = C_ccw2 * k20_cc * exp(2 * C_cc)
   with k20_cc = 2.07e-09, C_cc = 0.6
449. C_cw3toA0_cw: C_cw3 => A_cw0
   rate = C_cw3 * k20_cw * exp(3 * C_cw)
   with k20_cw = 2.07e-09, C_cw = 0.6
450. C_ccw3toA0_ccw: C_ccw3 => A_ccw0
   rate = C_ccw3 * k20_cc * exp(3 * C_cc)
   with k20_cc = 2.07e-09, C_cc = 0.6
451. C_cw4toA0_cw: C_cw4 => A_cw0
   rate = C_cw4 * k20_cw * exp(4 * C_cw)
   with k20_cw = 2.07e-09, C_cw = 0.6
452. C_ccw4toA0_ccw: C_ccw4 => A_ccw0
   rate = C_ccw4 * k20_cc * exp(4 * C_cc)
   with k20_cc = 2.07e-09, C_cc = 0.6
453. C_cw5toA0_cw: C_cw5 => A_cw0
   rate = C_cw5 * k20_cw * exp(5 * C_cw)
   with k20_cw = 2.07e-09, C_cw = 0.6
454. C_ccw5toA0_ccw: C_ccw5 => A_ccw0
   rate = C_ccw5 * k20_cc * exp(5 * C_cc)
   with k20_cc = 2.07e-09, C_cc = 0.6
455. C_cw6toA0_cw: C_cw6 => A_cw0
   rate = C_cw6 * k20_cw * exp(6 * C_cw)
   with k20_cw = 2.07e-09, C_cw = 0.6
456. C_ccw6toA0_ccw: C_ccw6 => A_ccw0
   rate = C_ccw6 * k20_cc * exp(6 * C_cc)
   with k20_cc = 2.07e-09, C_cc = 0.6
457. C_cw7toA0_cw: C_cw7 => A_cw0
   rate = C_cw7 * k20_cw * exp(7 * C_cw)
   with k20_cw = 2.07e-09, C_cw = 0.6
458. C_ccw7toA0_ccw: C_ccw7 => A_ccw0
   rate = C_ccw7 * k20_cc * exp(7 * C_cc)
   with k20_cc = 2.07e-09, C_cc = 0.6
459. C_cw8toA0_cw: C_cw8 => A_cw0
   rate = C_cw8 * k20_cw * exp(8 * C_cw)
   with k20_cw = 2.07e-09, C_cw = 0.6
460. C_ccw8toA0_ccw: C_ccw8 => A_ccw0
   rate = C_ccw8 * k20_cc * exp(8 * C_cc)
   with k20_cc = 2.07e-09, C_cc = 0.6
461. C_cw9toA0_cw: C_cw9 => A_cw0
   rate = C_cw9 * k20_cw * exp(9 * C_cw)
   with k20_cw = 2.07e-09, C_cw = 0.6
462. C_ccw9toA0_ccw: C_ccw9 => A_ccw0
   rate = C_ccw9 * k20_cc * exp(9 * C_cc)
   with k20_cc = 2.07e-09, C_cc = 0.6
463. C_cw10toA0_cw: C_cw10 => A_cw0
   rate = C_cw10 * k20_cw * exp(10 * C_cw)
   with k20_cw = 2.07e-09, C_cw = 0.6
464. C_ccw10toA0_ccw: C_ccw10 => A_ccw0
   rate = C_ccw10 * k20_cc * exp(10 * C_cc)
   with k20_cc = 2.07e-09, C_cc = 0.6
465. C_cw11toA0_cw: C_cw11 => A_cw0
   rate = C_cw11 * k20_cw * exp(11 * C_cw)
   with k20_cw = 2.07e-09, C_cw = 0.6
466. C_ccw11toA0_ccw: C_ccw11 => A_ccw0
   rate = C_ccw11 * k20_cc * exp(11 * C_cc)
   with k20_cc = 2.07e-09, C_cc = 0.6
467. C_cw12toA0_cw: C_cw12 => A_cw0
   rate = C_cw12 * k20_cw * exp(12 * C_cw)
   with k20_cw = 2.07e-09, C_cw = 0.6
468. C_ccw12toA0_ccw: C_ccw12 => A_ccw0
   rate = C_ccw12 * k20_cc * exp(12 * C_cc)
   with k20_cc = 2.07e-09, C_cc = 0.6
469. C_cw13toA0_cw: C_cw13 => A_cw0
   rate = C_cw13 * k20_cw * exp(13 * C_cw)
   with k20_cw = 2.07e-09, C_cw = 0.6
470. C_ccw13toA0_ccw: C_ccw13 => A_ccw0
   rate = C_ccw13 * k20_cc * exp(13 * C_cc)
   with k20_cc = 2.07e-09, C_cc = 0.6
471. C_cw14toA0_cw: C_cw14 => A_cw0
   rate = C_cw14 * k20_cw * exp(14 * C_cw)
   with k20_cw = 2.07e-09, C_cw = 0.6
472. C_ccw14toA0_ccw: C_ccw14 => A_ccw0
   rate = C_ccw14 * k20_cc * exp(14 * C_cc)
   with k20_cc = 2.07e-09, C_cc = 0.6
473. C_cw15toA0_cw: C_cw15 => A_cw0
   rate = C_cw15 * k20_cw * exp(15 * C_cw)
   with k20_cw = 2.07e-09, C_cw = 0.6
474. C_ccw15toA0_ccw: C_ccw15 => A_ccw0
   rate = C_ccw15 * k20_cc * exp(15 * C_cc)
   with k20_cc = 2.07e-09, C_cc = 0.6
475. C_cw16toA0_cw: C_cw16 => A_cw0
   rate = C_cw16 * k20_cw * exp(16 * C_cw)
   with k20_cw = 2.07e-09, C_cw = 0.6
476. C_ccw16toA0_ccw: C_ccw16 => A_ccw0
   rate = C_ccw16 * k20_cc * exp(16 * C_cc)
   with k20_cc = 2.07e-09, C_cc = 0.6
477. C_cw17toA0_cw: C_cw17 => A_cw0
   rate = C_cw17 * k20_cw * exp(17 * C_cw)
   with k20_cw = 2.07e-09, C_cw = 0.6
478. C_ccw17toA0_ccw: C_ccw17 => A_ccw0
   rate = C_ccw17 * k20_cc * exp(17 * C_cc)
   with k20_cc = 2.07e-09, C_cc = 0.6
479. C_cw18toA0_cw: C_cw18 => A_cw0
   rate = C_cw18 * k20_cw * exp(18 * C_cw)
   with k20_cw = 2.07e-09, C_cw = 0.6
480. C_ccw18toA0_ccw: C_ccw18 => A_ccw0
   rate = C_ccw18 * k20_cc * exp(18 * C_cc)
   with k20_cc = 2.07e-09, C_cc = 0.6
481. C_cw19toA0_cw: C_cw19 => A_cw0
   rate = C_cw19 * k20_cw * exp(19 * C_cw)
   with k20_cw = 2.07e-09, C_cw = 0.6
482. C_ccw19toA0_ccw: C_ccw19 => A_ccw0
   rate = C_ccw19 * k20_cc * exp(19 * C_cc)
   with k20_cc = 2.07e-09, C_cc = 0.6
483. C_cw20toA0_cw: C_cw20 => A_cw0
   rate = C_cw20 * k20_cw * exp(20 * C_cw)
   with k20_cw = 2.07e-09, C_cw = 0.6
484. C_ccw20toA0_ccw: C_ccw20 => A_ccw0
   rate = C_ccw20 * k20_cc * exp(20 * C_cc)
   with k20_cc = 2.07e-09, C_cc = 0.6
485. C_cw21toA0_cw: C_cw21 => A_cw0
   rate = C_cw21 * k20_cw * exp(21 * C_cw)
   with k20_cw = 2.07e-09, C_cw = 0.6
486. C_ccw21toA0_ccw: C_ccw21 => A_ccw0
   rate = C_ccw21 * k20_cc * exp(21 * C_cc)
   with k20_cc = 2.07e-09, C_cc = 0.6
487. C_cw22toA0_cw: C_cw22 => A_cw0
   rate = C_cw22 * k20_cw * exp(22 * C_cw)
   with k20_cw = 2.07e-09, C_cw = 0.6
488. C_ccw22toA0_ccw: C_ccw22 => A_ccw0
   rate = C_ccw22 * k20_cc * exp(22 * C_cc)
   with k20_cc = 2.07e-09, C_cc = 0.6
489. C_cw23toA0_cw: C_cw23 => A_cw0
   rate = C_cw23 * k20_cw * exp(23 * C_cw)
   with k20_cw = 2.07e-09, C_cw = 0.6
490. C_ccw23toA0_ccw: C_ccw23 => A_ccw0
   rate = C_ccw23 * k20_cc * exp(23 * C_cc)
   with k20_cc = 2.07e-09, C_cc = 0.6
491. C_cw24toA0_cw: C_cw24 => A_cw0
   rate = C_cw24 * k20_cw * exp(24 * C_cw)
   with k20_cw = 2.07e-09, C_cw = 0.6
492. C_ccw24toA0_ccw: C_ccw24 => A_ccw0
   rate = C_ccw24 * k20_cc * exp(24 * C_cc)
   with k20_cc = 2.07e-09, C_cc = 0.6
493. C_cw25toA0_cw: C_cw25 => A_cw0
   rate = C_cw25 * k20_cw * exp(25 * C_cw)
   with k20_cw = 2.07e-09, C_cw = 0.6
494. C_ccw25toA0_ccw: C_ccw25 => A_ccw0
   rate = C_ccw25 * k20_cc * exp(25 * C_cc)
   with k20_cc = 2.07e-09, C_cc = 0.6
495. C_cw26toA0_cw: C_cw26 => A_cw0
   rate = C_cw26 * k20_cw * exp(26 * C_cw)
   with k20_cw = 2.07e-09, C_cw = 0.6
496. C_ccw26toA0_ccw: C_ccw26 => A_ccw0
   rate = C_ccw26 * k20_cc * exp(26 * C_cc)
   with k20_cc = 2.07e-09, C_cc = 0.6
497. C_cw27toA0_cw: C_cw27 => A_cw0
   rate = C_cw27 * k20_cw * exp(27 * C_cw)
   with k20_cw = 2.07e-09, C_cw = 0.6
498. C_ccw27toA0_ccw: C_ccw27 => A_ccw0
   rate = C_ccw27 * k20_cc * exp(27 * C_cc)
   with k20_cc = 2.07e-09, C_cc = 0.6
499. C_cw28toA0_cw: C_cw28 => A_cw0
   rate = C_cw28 * k20_cw * exp(28 * C_cw)
   with k20_cw = 2.07e-09, C_cw = 0.6
500. C_ccw28toA0_ccw: C_ccw28 => A_ccw0
   rate = C_ccw28 * k20_cc * exp(28 * C_cc)
   with k20_cc = 2.07e-09, C_cc = 0.6
501. C_cw29toA0_cw: C_cw29 => A_cw0
   rate = C_cw29 * k20_cw * exp(29 * C_cw)
   with k20_cw = 2.07e-09, C_cw = 0.6
502. C_ccw29toA0_ccw: C_ccw29 => A_ccw0
   rate = C_ccw29 * k20_cc * exp(29 * C_cc)
   with k20_cc = 2.07e-09, C_cc = 0.6
503. C_cw30toA0_cw: C_cw30 => A_cw0
   rate = C_cw30 * k20_cw * exp(30 * C_cw)
   with k20_cw = 2.07e-09, C_cw = 0.6
504. C_ccw30toA0_ccw: C_ccw30 => A_ccw0
   rate = C_ccw30 * k20_cc * exp(30 * C_cc)
   with k20_cc = 2.07e-09, C_cc = 0.6
505. C_cw31toA0_cw: C_cw31 => A_cw0
   rate = C_cw31 * k20_cw * exp(31 * C_cw)
   with k20_cw = 2.07e-09, C_cw = 0.6
506. C_ccw31toA0_ccw: C_ccw31 => A_ccw0
   rate = C_ccw31 * k20_cc * exp(31 * C_cc)
   with k20_cc = 2.07e-09, C_cc = 0.6
507. C_cw32toA0_cw: C_cw32 => A_cw0
   rate = C_cw32 * k20_cw * exp(32 * C_cw)
   with k20_cw = 2.07e-09, C_cw = 0.6
508. C_ccw32toA0_ccw: C_ccw32 => A_ccw0
   rate = C_ccw32 * k20_cc * exp(32 * C_cc)
   with k20_cc = 2.07e-09, C_cc = 0.6
509. C_cw33toA0_cw: C_cw33 => A_cw0
   rate = C_cw33 * k20_cw * exp(33 * C_cw)
   with k20_cw = 2.07e-09, C_cw = 0.6
510. C_ccw33toA0_ccw: C_ccw33 => A_ccw0
   rate = C_ccw33 * k20_cc * exp(33 * C_cc)
   with k20_cc = 2.07e-09, C_cc = 0.6
511. C_cw34toA0_cw: C_cw34 => A_cw0
   rate = C_cw34 * k20_cw * exp(34 * C_cw)
   with k20_cw = 2.07e-09, C_cw = 0.6
512. C_ccw34toA0_ccw: C_ccw34 => A_ccw0
   rate = C_ccw34 * k20_cc * exp(34 * C_cc)
   with k20_cc = 2.07e-09, C_cc = 0.6
513. C_cw35toA0_cw: C_cw35 => A_cw0
   rate = C_cw35 * k20_cw * exp(35 * C_cw)
   with k20_cw = 2.07e-09, C_cw = 0.6
514. C_ccw35toA0_ccw: C_ccw35 => A_ccw0
   rate = C_ccw35 * k20_cc * exp(35 * C_cc)
   with k20_cc = 2.07e-09, C_cc = 0.6
515. C_cw36toA0_cw: C_cw36 => A_cw0
   rate = C_cw36 * k20_cw * exp(36 * C_cw)
   with k20_cw = 2.07e-09, C_cw = 0.6
516. C_ccw36toA0_ccw: C_ccw36 => A_ccw0
   rate = C_ccw36 * k20_cc * exp(36 * C_cc)
   with k20_cc = 2.07e-09, C_cc = 0.6
517. C_cw37toA0_cw: C_cw37 => A_cw0
   rate = C_cw37 * k20_cw * exp(37 * C_cw)
   with k20_cw = 2.07e-09, C_cw = 0.6
518. C_ccw37toA0_ccw: C_ccw37 => A_ccw0
   rate = C_ccw37 * k20_cc * exp(37 * C_cc)
   with k20_cc = 2.07e-09, C_cc = 0.6
519. C_cw38toA0_cw: C_cw38 => A_cw0
   rate = C_cw38 * k20_cw * exp(38 * C_cw)
   with k20_cw = 2.07e-09, C_cw = 0.6
520. C_ccw38toA0_ccw: C_ccw38 => A_ccw0
   rate = C_ccw38 * k20_cc * exp(38 * C_cc)
   with k20_cc = 2.07e-09, C_cc = 0.6
521. C_cw39toA0_cw: C_cw39 => A_cw0
   rate = C_cw39 * k20_cw * exp(39 * C_cw)
   with k20_cw = 2.07e-09, C_cw = 0.6
522. C_ccw39toA0_ccw: C_ccw39 => A_ccw0
   rate = C_ccw39 * k20_cc * exp(39 * C_cc)
   with k20_cc = 2.07e-09, C_cc = 0.6
523. C_cw40toA0_cw: C_cw40 => A_cw0
   rate = C_cw40 * k20_cw * exp(40 * C_cw)
   with k20_cw = 2.07e-09, C_cw = 0.6
524. C_ccw40toA0_ccw: C_ccw40 => A_ccw0
   rate = C_ccw40 * k20_cc * exp(40 * C_cc)
   with k20_cc = 2.07e-09, C_cc = 0.6
525. C_cw41toA0_cw: C_cw41 => A_cw0
   rate = C_cw41 * k20_cw * exp(41 * C_cw)
   with k20_cw = 2.07e-09, C_cw = 0.6
526. C_ccw41toA0_ccw: C_ccw41 => A_ccw0
   rate = C_ccw41 * k20_cc * exp(41 * C_cc)
   with k20_cc = 2.07e-09, C_cc = 0.6
527. C_cw42toA0_cw: C_cw42 => A_cw0
   rate = C_cw42 * k20_cw * exp(42 * C_cw)
   with k20_cw = 2.07e-09, C_cw = 0.6
528. C_ccw42toA0_ccw: C_ccw42 => A_ccw0
   rate = C_ccw42 * k20_cc * exp(42 * C_cc)
   with k20_cc = 2.07e-09, C_cc = 0.6
529. C_cw43toA0_cw: C_cw43 => A_cw0
   rate = C_cw43 * k20_cw * exp(43 * C_cw)
   with k20_cw = 2.07e-09, C_cw = 0.6
530. C_ccw43toA0_ccw: C_ccw43 => A_ccw0
   rate = C_ccw43 * k20_cc * exp(43 * C_cc)
   with k20_cc = 2.07e-09, C_cc = 0.6
531. C_cw44toA0_cw: C_cw44 => A_cw0
   rate = C_cw44 * k20_cw * exp(44 * C_cw)
   with k20_cw = 2.07e-09, C_cw = 0.6
532. C_ccw44toA0_ccw: C_ccw44 => A_ccw0
   rate = C_ccw44 * k20_cc * exp(44 * C_cc)
   with k20_cc = 2.07e-09, C_cc = 0.6
533. Aconfchange_cw0: A_cw0 => A_cw1
   rate = A_cw0 * (44 - 0) * ks_cw
   with ks_cw = 7
534. Aconfchange_ccw0: A_ccw0 => A_ccw1
   rate = A_ccw0 * (44 - 0) * ks_cc
   with ks_cc = 7
535. Aconfchange_cw1: A_cw1 => A_cw2
   rate = A_cw1 * (44 - 1) * ks_cw
   with ks_cw = 7
536. Aconfchange_ccw1: A_ccw1 => A_ccw2
   rate = A_ccw1 * (44 - 1) * ks_cc
   with ks_cc = 7
537. Aconfchange_cw2: A_cw2 => A_cw3
   rate = A_cw2 * (44 - 2) * ks_cw
   with ks_cw = 7
538. Aconfchange_ccw2: A_ccw2 => A_ccw3
   rate = A_ccw2 * (44 - 2) * ks_cc
   with ks_cc = 7
539. Aconfchange_cw3: A_cw3 => A_cw4
   rate = A_cw3 * (44 - 3) * ks_cw
   with ks_cw = 7
540. Aconfchange_ccw3: A_ccw3 => A_ccw4
   rate = A_ccw3 * (44 - 3) * ks_cc
   with ks_cc = 7
541. Aconfchange_cw4: A_cw4 => A_cw5
   rate = A_cw4 * (44 - 4) * ks_cw
   with ks_cw = 7
542. Aconfchange_ccw4: A_ccw4 => A_ccw5
   rate = A_ccw4 * (44 - 4) * ks_cc
   with ks_cc = 7
543. Aconfchange_cw5: A_cw5 => A_cw6
   rate = A_cw5 * (44 - 5) * ks_cw
   with ks_cw = 7
544. Aconfchange_ccw5: A_ccw5 => A_ccw6
   rate = A_ccw5 * (44 - 5) * ks_cc
   with ks_cc = 7
545. Aconfchange_cw6: A_cw6 => A_cw7
   rate = A_cw6 * (44 - 6) * ks_cw
   with ks_cw = 7
546. Aconfchange_ccw6: A_ccw6 => A_ccw7
   rate = A_ccw6 * (44 - 6) * ks_cc
   with ks_cc = 7
547. Aconfchange_cw7: A_cw7 => A_cw8
   rate = A_cw7 * (44 - 7) * ks_cw
   with ks_cw = 7
548. Aconfchange_ccw7: A_ccw7 => A_ccw8
   rate = A_ccw7 * (44 - 7) * ks_cc
   with ks_cc = 7
549. Aconfchange_cw8: A_cw8 => A_cw9
   rate = A_cw8 * (44 - 8) * ks_cw
   with ks_cw = 7
550. Aconfchange_ccw8: A_ccw8 => A_ccw9
   rate = A_ccw8 * (44 - 8) * ks_cc
   with ks_cc = 7
551. Aconfchange_cw9: A_cw9 => A_cw10
   rate = A_cw9 * (44 - 9) * ks_cw
   with ks_cw = 7
552. Aconfchange_ccw9: A_ccw9 => A_ccw10
   rate = A_ccw9 * (44 - 9) * ks_cc
   with ks_cc = 7
553. Aconfchange_cw10: A_cw10 => A_cw11
   rate = A_cw10 * (44 - 10) * ks_cw
   with ks_cw = 7
554. Aconfchange_ccw10: A_ccw10 => A_ccw11
   rate = A_ccw10 * (44 - 10) * ks_cc
   with ks_cc = 7
555. Aconfchange_cw11: A_cw11 => A_cw12
   rate = A_cw11 * (44 - 11) * ks_cw
   with ks_cw = 7
556. Aconfchange_ccw11: A_ccw11 => A_ccw12
   rate = A_ccw11 * (44 - 11) * ks_cc
   with ks_cc = 7
557. Aconfchange_cw12: A_cw12 => A_cw13
   rate = A_cw12 * (44 - 12) * ks_cw
   with ks_cw = 7
558. Aconfchange_ccw12: A_ccw12 => A_ccw13
   rate = A_ccw12 * (44 - 12) * ks_cc
   with ks_cc = 7
559. Aconfchange_cw13: A_cw13 => A_cw14
   rate = A_cw13 * (44 - 13) * ks_cw
   with ks_cw = 7
560. Aconfchange_ccw13: A_ccw13 => A_ccw14
   rate = A_ccw13 * (44 - 13) * ks_cc
   with ks_cc = 7
561. Aconfchange_cw14: A_cw14 => A_cw15
   rate = A_cw14 * (44 - 14) * ks_cw
   with ks_cw = 7
562. Aconfchange_ccw14: A_ccw14 => A_ccw15
   rate = A_ccw14 * (44 - 14) * ks_cc
   with ks_cc = 7
563. Aconfchange_cw15: A_cw15 => A_cw16
   rate = A_cw15 * (44 - 15) * ks_cw
   with ks_cw = 7
564. Aconfchange_ccw15: A_ccw15 => A_ccw16
   rate = A_ccw15 * (44 - 15) * ks_cc
   with ks_cc = 7
565. Aconfchange_cw16: A_cw16 => A_cw17
   rate = A_cw16 * (44 - 16) * ks_cw
   with ks_cw = 7
566. Aconfchange_ccw16: A_ccw16 => A_ccw17
   rate = A_ccw16 * (44 - 16) * ks_cc
   with ks_cc = 7
567. Aconfchange_cw17: A_cw17 => A_cw18
   rate = A_cw17 * (44 - 17) * ks_cw
   with ks_cw = 7
568. Aconfchange_ccw17: A_ccw17 => A_ccw18
   rate = A_ccw17 * (44 - 17) * ks_cc
   with ks_cc = 7
569. Aconfchange_cw18: A_cw18 => A_cw19
   rate = A_cw18 * (44 - 18) * ks_cw
   with ks_cw = 7
570. Aconfchange_ccw18: A_ccw18 => A_ccw19
   rate = A_ccw18 * (44 - 18) * ks_cc
   with ks_cc = 7
571. Aconfchange_cw19: A_cw19 => A_cw20
   rate = A_cw19 * (44 - 19) * ks_cw
   with ks_cw = 7
572. Aconfchange_ccw19: A_ccw19 => A_ccw20
   rate = A_ccw19 * (44 - 19) * ks_cc
   with ks_cc = 7
573. Aconfchange_cw20: A_cw20 => A_cw21
   rate = A_cw20 * (44 - 20) * ks_cw
   with ks_cw = 7
574. Aconfchange_ccw20: A_ccw20 => A_ccw21
   rate = A_ccw20 * (44 - 20) * ks_cc
   with ks_cc = 7